MED26: pathway-derived functional interactions
Reactome functional interaction network. Organism: Homo sapiens.

- MED26 acts on and is inhibited (-) by [activation, inhibition] TGFB1, TNF, WNT1, WNT10B.
- MED26 inhibits (-) and is acted on by [activation, inhibition, same reaction] CEBPA.
- MED26 is functionally linked, without direction, to [same complex, same reaction, shared input] CREBBP, HELZ2, MED1, NCOA1, NCOA2, RXRA.
- MED26 is functionally linked, without direction, to [same complex, shared input] CCNC, CDK8, EP300, FAM120B, MED10, MED12, MED13, MED14, MED15, MED16, MED17, MED23, MED24, MED25, MED4, MED6, MED7, MED8, NCOA3, PPARG, PPARGC1A, THRAP3.
- MED26 is functionally linked, without direction, to [same complex] CDK19, MED11, MED13L, MED18, MED19, MED20, MED21, MED22, MED27, MED28, MED29, MED30, MED31, MED9.
- MED26 is functionally linked, without direction, to [same reaction] CARM1, CCND3, CDK4, CEBPB, CHD9, EBF1, NCOA6, PPARA, SMARCD3, TBL1X, TBL1XR1, TGS1.
- MED26 is functionally linked, without direction, to [shared input] FABP4, HDAC3, NCOR1, NCOR2.